Curated chemical-gene interactions, Comparative Toxicogenomics Database
Organism: Mus musculus

The compound results in increased cleavage of protein:
- Parp1 (PMID 10403056)

Effects on cell and tissue processes:
- [the compound results in increased abundance of Alprostadil] which results in increased cell population proliferation, in Muscle, Smooth, Vascular, Cells, Cultured (PMID 9278557)
- [3,4,5,3',4'-pentachlorobiphenyl affects fatty acid metabolic process] which results in decreased abundance of the compound, in Liver (PMID 39197524)
- [Palm Oil affects fatty acid metabolic process] which results in increased abundance of the compound, in Liver (PMID 39197524)
- [Palm Oil analog affects fatty acid metabolic process] which results in decreased abundance of the compound, in Liver (PMID 39197524)
- [[Palm Oil analog co-treated with 3,4,5,3',4'-pentachlorobiphenyl] affects fatty acid metabolic process] which results in decreased abundance of the compound, in Liver (PMID 39197524)
- [[Palm Oil co-treated with 3,4,5,3',4'-pentachlorobiphenyl] affects fatty acid metabolic process] which results in decreased abundance of the compound, in Liver (PMID 39197524)
- [2-chloroethyl ethyl sulfide affects metabolic process] which results in increased abundance of the compound, in Plasma (PMID 34534560)

Compound: gamma-Linolenic Acid (MeSH D017965)
